Organism: Homo sapiens

Regulation collected from pathway and interaction resources:
1. AR (Androgen receptor) regulates transcription of [this gene product] [HTRIdb; PMID 20610535]

Intercellular roles and location: intracellular

Target: INKA2
Identifier: Q9NTI7
Protein name: PAK4-inhibitor INKA2